Organism: Enterobacter sp. (strain 638)

Sub-pathway: phosphatidate from CDP-diacylglycerol
Step 1 of 1: CDP-diacylglycerol pyrophosphatase, gene cdh (Ent638_4054), UniProt A4WG79, EC 3.6.1.26
  a CDP-1,2-diacyl-sn-glycerol + H2O = a 1,2-diacyl-sn-glycero-3-phosphate + CMP + 2 H(+) [RHEA:15221]
  Location: Cell inner membrane; Single-pass membrane protein
  Evidence for the pathway: by sequence model

Pathway: CDP-diacylglycerol degradation (phospholipid metabolism) in Enterobacter sp. (strain 638).
